Curated chemical-gene interactions, Comparative Toxicogenomics Database
Organism: Mytilus edulis

The compound results in decreased expression of protein:
- ADH, ALDH4A1, CA1, COX2, HAO1, TUBB (PMID 16603574)

The compound results in increased expression of protein:
- CAT, SOD2 (PMID 16603574)
- HSP70 (PMID 16581143)

Compound: diallyl phthalate (MeSH C049098)
